Functions and interactions of CIP2A and the “oncogenic nexus” of CIP2A are presented in a schematic representation of the major interacting partners of “oncogenic nexus” of CIP2A protein
Role of “oncogenic nexus” of CIP2A in breast oncogenesis: how does it work?. Pradip De, et al. Am J Cancer Res. 2015;5(9):2872-2891. PMC4633914, F1

Functions and interactions of CIP2A and the “oncogenic nexus” of CIP2A are presented in a schematic representation of the major interacting partners of “oncogenic nexus” of CIP2A protein. Oncogene CIP2A is depicted in orange. Other proto-oncogenes, oncogenes and oncogenic Transcription Factors (TF) are depicted in red. Tumor suppressors genes (PP2A and p53) are depicted in green. Subunits of PP2A are schematically presented in different colors. Signaling components of the PI3K-mTOR pathway (AKT and mTOR) are depicted in yellow. Functional involvement (post-translational modifications etc) via binding of two proteins is shown in blue bidirectional arrows. Remaining functions are presented in black unidirectional arrows.

Candidate Homo sapiens genes, from OCR of the figure and alias matching: CIP2A, PPP2R1A, FOXO1, AKT1, MDM2
